A drug

Properties
- Source: Eucalyptus globulus
- Component: Eucalyptol, alpha-Pinene, Limonene, Aromadendrene, p-Cymene, Globulol

Efficacy
- Antiseptic, Repellent, Pharmaceutic aid (flavor)

This drug is Eucalyptus oil (JP18).
KEGG drug D05327

Classification
- Risk category of Japanese OTC drugs > Third-class OTC drugs > Crude drugs > Eucalyptus oil
- Crude drugs > Dicot plants: rosids > Myrtaceae (myrtle family)
- Drugs listed in the Japanese Pharmacopoeia > Crude drugs

Comment
- Component of Lawter (TN)
- Essential oil obtained by steam distillation from Eucalyptus globulus Labillardiere or Myrtaceae leaves

Cross-references
- CAS: 8000-48-4
- PubChem: 17398280
- » Japanese version   » Back
